Organism: Staphylococcus aureus (strain NCTC 8325 / PS 47)

Sub-pathway: glycine from L-serine
Step 1 of 1: Serine hydroxymethyltransferase, gene glyA (SAOUHSC_02354), UniProt Q2FWE5, EC 2.1.2.1
  (6R)-5,10-methylene-5,6,7,8-tetrahydrofolate + glycine + H2O = (6S)-5,6,7,8-tetrahydrofolate + L-serine [RHEA:15481]
  Cofactors: pyridoxal 5'-phosphate
  Location: Cytoplasm
  Function: Catalyzes the reversible interconversion of serine and glycine with tetrahydrofolate (THF) serving as the one-carbon carrier. This reaction serves as the major source of one-carbon groups required for the biosynthesis of purines, thymidylate, methionine, and other important biomolecules. Also exhibits THF-independent aldolase activity toward beta-hydroxyamino acids, producing glycine and aldehydes, via a retro-aldol mechanism.
  Evidence for the pathway: by sequence model

Pathway: glycine biosynthesis (amino-acid biosynthesis) in Staphylococcus aureus (strain NCTC 8325 / PS 47).
